Interaction between two previously unlinked PRRs, CRP and ficolin suggests cross-activation of the classical and lectin-mediated complement pathways
C-reactive protein collaborates with plasma lectins to boost immune response against bacteria. Patricia M L Ng, et al. EMBO J. 2007 Jul 25;26(14):3431-3440. PMC1933394, F6

Interaction between two previously unlinked PRRs, CRP and ficolin suggests cross-activation of the classical and lectin-mediated complement pathways. The model shows that pathogen-bound CRP activates the classical pathway and cross-activates the lectin pathway via interaction with ficolin. Conversely, pathogen-bound ficolin, which activates the lectin pathway, may potentially activate the classical pathway via interaction with CRP. This ensures full activation of the complement armaments. The evolutionarily ancient status of CRP and CL5 (ficolin homologue) suggests that CRP:ficolin crosstalk represents part of an ancient complement activation pathway that is entrenched in the immune system of organisms that predated the divergence of the protostome and the deuterostome.

Automatic matches of the figure's words to Homo sapiens gene names (unchecked): MBL2, MASP1, C2
